Pathway: UMP biosynthesis via de novo pathway
Organism: Rhodopirellula baltica (strain DSM 10527 / NCIMB 13988 / SH1)

Class: Pyrimidine metabolism

Sub-pathway: (S)-dihydroorotate from bicarbonate
Step 1 of 3: Carbamoyl phosphate synthase small chain, gene carA (RB5179), UniProt Q7UGJ6, EC 6.3.5.5
  hydrogencarbonate + L-glutamine + 2 ATP + H2O = carbamoyl phosphate + L-glutamate + 2 ADP + phosphate + 2 H(+) [RHEA:18633]
  L-glutamine + H2O = L-glutamate + NH4(+) [RHEA:15889]
  Function: Small subunit of the glutamine-dependent carbamoyl phosphate synthetase (CPSase). CPSase catalyzes the formation of carbamoyl phosphate from the ammonia moiety of glutamine, carbonate, and phosphate donated by ATP, constituting the first step of 2 biosynthetic pathways, one leading to arginine and/or urea and the other to pyrimidine nucleotides. The small subunit (glutamine amidotransferase) binds and cleaves glutamine to supply the large subunit with the substrate ammonia.
  Evidence for the pathway: by sequence model
Step 1 of 3: Carbamoyl phosphate synthase large chain, gene carB (RB12113), UniProt Q7UJ58, EC 6.3.4.16, 6.3.5.5
  hydrogencarbonate + L-glutamine + 2 ATP + H2O = carbamoyl phosphate + L-glutamate + 2 ADP + phosphate + 2 H(+) [RHEA:18633]
  hydrogencarbonate + NH4(+) + 2 ATP = carbamoyl phosphate + 2 ADP + phosphate + 2 H(+) [RHEA:18029]
  Cofactors: Mg(2+), Mn(2+)
  Function: Large subunit of the glutamine-dependent carbamoyl phosphate synthetase (CPSase). CPSase catalyzes the formation of carbamoyl phosphate from the ammonia moiety of glutamine, carbonate, and phosphate donated by ATP, constituting the first step of 2 biosynthetic pathways, one leading to arginine and/or urea and the other to pyrimidine nucleotides. The large subunit (synthetase) binds the substrates ammonia (free or transferred from glutamine from the small subunit), hydrogencarbonate and ATP and carries out an ATP-coupled ligase reaction, activating hydrogencarbonate by forming carboxy phosphate which reacts with ammonia to form carbamoyl phosphate.
  Evidence for the pathway: by sequence model
Step 2 of 3: Aspartate carbamoyltransferase catalytic subunit, gene pyrB (RB7429), UniProt Q7UNR3, EC 2.1.3.2
  carbamoyl phosphate + L-aspartate = N-carbamoyl-L-aspartate + phosphate + H(+) [RHEA:20013]
  Function: Catalyzes the condensation of carbamoyl phosphate and aspartate to form carbamoyl aspartate and inorganic phosphate, the committed step in the de novo pyrimidine nucleotide biosynthesis pathway.
  Evidence for the pathway: by sequence model
Step 3 of 3: Putative dihydroorotase, gene pyrC (RB7430), UniProt Q7UNR2, EC 3.5.2.3
  (S)-dihydroorotate + H2O = N-carbamoyl-L-aspartate + H(+) [RHEA:24296]
  Evidence for the pathway: by similarity

Sub-pathway: UMP from orotate
Step 1 of 2: Orotate phosphoribosyltransferase, gene pyrE (RB328), UniProt Q7UYX5, EC 2.4.2.10
  orotidine 5'-phosphate + diphosphate = orotate + 5-phospho-alpha-D-ribose 1-diphosphate [RHEA:10380]
  Cofactors: Mg(2+)
  Function: Catalyzes the transfer of a ribosyl phosphate group from 5-phosphoribose 1-diphosphate to orotate, leading to the formation of orotidine monophosphate (OMP).
  Evidence for the pathway: by sequence model
Step 2 of 2: Orotidine 5'-phosphate decarboxylase, gene pyrF (RB12661), UniProt Q7UIA4, EC 4.1.1.23
  orotidine 5'-phosphate + H(+) = UMP + CO2 [RHEA:11596]
  Evidence for the pathway: by sequence model
